Regulon: IscR regulon
Organism: Zymomonas mobilis subsp. mobilis ZM4
Source: RegPrecise 3
Regulator type: Transcription factor
Regulation mode: activator (repressor)
Size: 7 genes in 1 operons
Method: comparative genomics reconstruction; positions are relative to the first gene's start codon
Biological process: Iron-sulfur cluster biogenesis
Effector: Iron-sulfur cluster redox state
Regulator family: Rrf2
Regulator locus tag: ZMO0422
Regulog: IscR - Sphingomonadales

Regulated operons:
- iscR-sufB-sufC-sufD-sufS-sufT-sufA. Site: TAATCAGACAAATTTAGTCTTGTTT at -111 (score 6.2). Genes: iscR (ZMO0422): Iron-sulfur cluster regulator IscR; sufB (ZMO0423): Iron-sulfur cluster assembly protein SufB; sufC (ZMO0425): Iron-sulfur cluster assembly ATPase protein SufC; sufD (ZMO0426): Iron-sulfur cluster assembly protein SufD; sufS (ZMO0427): Cysteine desulfurases, SufS subfamily; sufT (ZMO0428): Iron sulfur cluster assembly protein SufT; sufA (ZMO0429): Iron binding protein SufA for iron-sulfur cluster assembly.
